phenolic malonylglucosides biosynthesis

Organism: Arabidopsis thaliana
Source: AraCyc 15.0

Identifier: PWY-6930
Pathway class: Aromatic Compound Biosynthesis; Metabolic Clusters
Evidence: experimental
References: PMID 15860007, 20626660

Summary:
General Background

Plants must confront many different dangerous xenobiotic compounds in their environments. Often, plant enzymes modify these compounds to change their reactivity and/or subcellular localization in order to render them less toxic [PMID 20626660]. Glycosylation, glutathione conjugation, sulfonylation, and other modifications have been observed in many plant species and their role in detoxification has been compared to xenobiotic modifications that take place in the liver [PMID 7894495]. Sometimes, multiple modifications may be introduced sequentially, such as the glycosylation followed by malonylation depicted in this pathway [PMID 6303788, 1832837, 20626660, 11598135].

About This Pathway

Naphthols are phenolic xenobiotic compounds that may be encountered in the soil by plants. Studies on tobacco cultured cells indicate that naphthols are harmful. Not surprisingly, tobacco, as well as several other plant species, including Arabidopsis thaliana, Medicago truncatula, and Oryza sativa (rice) modify naphthols forming compounds such as 2-naphthol 6'-O-malonylglucoside [PMID 15860007, 20626660]. 

In this pathway, glucosyl moieties are first introduced by glucosyltransferases. When plants are grown in liquid media, glucosylated naphthols are excreted into the solution by some plant species, including Arabidopsis and tobacco [PMID 20626660]. However, malonyltransferases, such as two enzymes identified in Arabidopsis (PMaT1 and PMaT2) and one in tobacco can further modify the glucosylated naphthols to produce malonylated glucosides. In contrast to the glucosides, these doubly modified compounds appear to be retained within plants, presumably within the vacuole [PMID 20626660]. The compounds present in this pathway represent a subset of the products that can be formed by PMaT1 and PMaT2 in vitro. Further work will be required to understand the biologically relevant substrates of these enzymes and to gain a better understanding of how both glycosylation and subsequent malonylation of compounds contribute to plant defense against both xenobiotics and endogenously produced harmful compounds [PMID 20626660].

Steps:
1. 2-naphthol + UDP-α-D-glucose => 2-naphthol glucoside + UDP + H+ (EC 2.4.1.35; RXN-12696)
   no enzyme is linked to this step in the database
2. 2-naphthol glucoside + malonyl-CoA => 2-naphthol 6'-O-malonylglucoside + coenzyme A (EC 2.3.1; RXN-12695)
   enzyme: transferase, encoded by AT5G39080.1, AT5G39090.1; evidence: computational
   enzyme: 2-naphthol glucoside glucoside 6'-O malonyltransferase, encoded by AT3G29670.1; evidence: experimental, PMID 20626660
   enzyme: 2-naphthol glucoside 6'-O malonyltransferase, encoded by AT5G39050.1; Km malonyl-CoA 2.3 µM, 2-naphthol glucoside 85 µM; evidence: experimental, PMID 20626660. Note: Recombinant PMaT1 had an activity of 410 +/- 19 nkat mg protein^-1 with 2-naphthol glucoside. The kcat for 2-naphthol glucoside was 40 sec^-1 and for malonyl-CoA it was 23 sec^-1 [PMID 20626660].
3. 1-naphthol + UDP-α-D-glucose => 1-naphthol glucoside + UDP + H+ (EC 2.4.1.35; RXN-12698)
   no enzyme is linked to this step in the database
4. 1-naphthol glucoside + malonyl-CoA => 1-naphthol 6'-O-malonylglucoside + coenzyme A (EC 2.3.1; RXN-12697)
   enzyme: transferase, encoded by AT5G39080.1, AT5G39090.1; evidence: computational
   enzyme: 1-naphthol glucoside 6'-O malonyltransferase, encoded by AT5G39050.1; Km 1-naphthol glucoside 160 µM; evidence: experimental, PMID 20626660. Note: The kcat for 1-naphthol glucoside was 46 sec^-1 [PMID 20626660].
   enzyme: 1-naphthol glucoside glucoside 6'-O malonyltransferase, encoded by AT3G29670.1; evidence: experimental, PMID 20626660
5. 4-methylumbelliferyl glucoside + malonyl-CoA => 4-methylumbelliferone 6'-O-malonylglucoside + coenzyme A (EC 2.3.1; RXN-12699)
   enzyme: 4-methylumbelliferyl glucoside 6'-O malonyltransferase, encoded by AT5G39050.1; Km 4-methylumbelliferyl glucoside 550 µM; evidence: experimental, PMID 20626660. Note: The kcat for 4-methylumbelliferyl glucoside was 19 sec^-1 [PMID 20626660].
   enzyme: transferase, encoded by AT5G39080.1, AT5G39090.1; evidence: computational
   enzyme: 4-methylumbelliferyl glucoside 6'-O-malonyltransferase, encoded by AT3G29670.1; evidence: experimental, PMID 20626660

Genes (4): AT5G39080, AT5G39090, PMAT2, PMAT1
